S-adenosyl-L-methionine biosynthesis in Mesembryanthemum crystallinum (Common ice plant) (Cryophytum crystallinum)

Class: Amino-acid biosynthesis

Sub-pathway: S-adenosyl-L-methionine from L-methionine
Step 1 of 1: S-adenosylmethionine synthase, gene METK, UniProt P93254, EC 2.5.1.6
  L-methionine + ATP + H2O = S-adenosyl-L-methionine + phosphate + diphosphate [RHEA:21080]
  Cofactors: Mn(2+), Mg(2+), Co(2+), K(+)
  Location: Cytoplasm
  Evidence for the pathway: by similarity
